corticotropin releasing hormone (9-41)
Rattus norvegicus, Comparative Toxicogenomics Database, MeSH C045089

Corticotropin releasing hormone (9-41) results in decreased activity of protein:
- Crhr1 (PMID 15486230)

Interactions in context:
- corticotropin releasing hormone (9-41) inhibits the reaction [CRH protein affects the abundance of Epinephrine] (PMID 1320258)
- corticotropin releasing hormone (9-41) inhibits the reaction [CRH protein affects the abundance of Norepinephrine] (PMID 1320258)
- corticotropin releasing hormone (9-41) inhibits the reaction [CRH protein results in increased secretion of Serotonin] (PMID 14575894)
